EC 1.11.1.9: glutathione peroxidase (BRENDA) (part 2 of 8)
Reaction: 2 glutathione + H2O2 = glutathione disulfide + 2 H2O

Protein (continued):
- A0A650AWP8; Scylla paramamosain [Cheng 2020]
- A0EYM2 (organism exposed to Aroclor 1254); Unio tumidus [Doyen 2006]
- A4L7I9; Thunnus maccoyii [Bain 2012]
- B4YA17 (Greasyback shrimp); Metapenaeus ensis [Wu 2010]
- cgd3_460 (Q5CV33); Cryptosporidium parvum, Cryptosporidium parvum Iowa II [Kang 2014]
- GPX1 (P00435) (isozyme GPx-1); Bos taurus [Ballihaut 2007]
- Gpx1 (P04041); Rattus norvegicus [Maseko 2014]
- GPX1 (P07203); Homo sapiens [Guan 2017, Guo 2014]
- GPX1 (P07203), GPX3 (P22352); Homo sapiens [Bae 2009]
- GPX1 (P07203), GPX3 (P22352), GPX4 (Q6PI42); Homo sapiens [Schmutzler 2007]
- Gpx1 (P11352) (isoform Gpx1); Mus musculus [Yun 2019]
- GPX1 (Q00277); Schistosoma mansoni [Bae 2009, Dimastrogiovanni 2009]
- gpx1 (Q8MNZ6), gxp2 (Q8MPM5); Globodera rostochiensis [Jones 2004]
- GPX2 (P18283); Homo sapiens [Guo 2015]
- Gpx2 (P83645); Rattus norvegicus [Bartel 2007]
- GPx2 (Q1PBM0), GPx1 (Q1PBM1); Paragonimus westermani [Bae 2009]
- GPX3 (O22850) (ecotype Columbia); Arabidopsis thaliana [Miao 2006]
- GPX3 (P22352); Homo sapiens [Yu 2007, Westphal 2009, Song 2014]
- GPX3 (P22352) (isoform Gpx3); Homo sapiens [Lee 2019]
- GPX4 (H2E270) (isoform Gpx4); Podarcis siculus [Guerriero 2019]
- Gpx4 (Q5XJZ8) (fragment); Mus musculus [Savaskan 2007a]
- gpx4a (H9AZT5), gpx4b (H9AZT6) (gpx4a (H9AZT5): isoform Gpx4a; gpx4b (H9AZT6): isoform Gpx4b); Oncorhynchus kisutch [Wang 2012]
- GPX5 (O75715), GPX1 (P07203), GPX2 (P18283), GPX3 (P22352), GPX6 (P59796), GPX4 (Q6PI42), GPX8 (Q8TED1), GPX7 (Q96SL4); Homo sapiens [Toppo 2008]
- Gtpx (Q9VZQ8); Drosophila melanogaster [Tosatto 2008]
- H2CSR7; Gobio gobio [Doyen 2012]
- Os02g0664000 (Q6ESJ0); Oryza sativa [Passaia 2013]
- P67878; Brugia pahangi [Bae 2009]
- Q86EQ5; Schistosoma japonicum [Bae 2009]
- T1RK19 (ridgetail white prawn); Palaemon carinicauda [Duan 2013]
- TTHERM_01099010 (Q22BL2), TTHERM_00046110 (Q23DT0), TTHERM_00046090 (Q23DT2) (TTHERM_01099010 (Q22BL2): isoform Gpx3; TTHERM_00046110 (Q23DT0): isoform Gpx7; TTHERM_00046090 (Q23DT2): isoform Gpx8); Tetrahymena thermophila, Tetrahymena thermophila SB210 [Ferro 2020]
- W5ZSQ6; Pseudoalteromonas sp. ANT506 [Wang 2017a]

Reaction and mechanism:
- 2 glutathione + H2O2 = glutathione disulfide + 2 H2O (2 GSH + ROOH = ROH + H2O + GSSG); Mammalia [Mannervik 1985]
- 2 glutathione + H2O2 = glutathione disulfide + 2 H2O (mechanism); Mammalia [Flohe 1989]

Natural substrates and products:
- ATGPX3 is involved in the regulation of ABA-activated calcium signaling in guard cells. ATGPX3 might play dual and distinctive roles in H2O2 homeostasis, acting as a general scavenger and specifically relaying the H2O2 signal as an oxidative signal transducer in abscisic acid and drought stress signaling; Arabidopsis thaliana [Miao 2006]
- GPX1 protects against diquat-induced cell death, but promotes peroxynitrite induced cell death. GPX1 seems to play contrasting roles in coping with reactive oxygen species vs. reactive nitrogen species; Mus musculus [Lei 2005]
- Gpx2 affords resistance to gastrointestinal pathology in Se-depleted mice; Mus musculus [Esworthy 2005]
- N-ribosyl-1-glutathione can not be used as substrate. Coupling of GSH with a monosaccharide such as ribose might contribute to the decreased cell GSH and glutathione peroxidase activity observed in diabetics; Homo sapiens [Januel 2003]
- adenosine may protect the cardiovascular system from ischemia/reperfusion injury, in part, by enhancing the expression of the central intracellular antioxidant enzyme, GPx-1; Homo sapiens [Zhang 2005]
- glutathione peroxidase 2 inhibits malignant characteristics of tumor cells, such as migration and invasion, by counteracting cyclooxygenase-2 expression but is required for the growth of transformed intestinal cells and may, therefore, facilitate tumor cell growth; Mus musculus [Banning 2008]
- increased GPx-1 expression in immature cortical neurons of transgenic mice with 200 copies of the human GPx-1 gene confers protection from oxidative stress; Homo sapiens [McLean 2005]
- involved in mainenance of the steady state levels of H2O2 in heart mitochondria matrix; Rattus norvegicus [Antunes 2002]
- major antioxidant enzyme; Bos taurus [Park 2003]
- selenium containing glutathione transferase zeta1-1 does also possess glutathione peroxidase activity; Homo sapiens [Zheng 2008]
- the enzyme can reduce fatty acid, phospholipid, and short chain organic hydroperoxides utilizing a novel redox cycle in which enzyme activity is linked to the reduction of trypanothione, by glutathione. The activity of TcGPXI can also be linked to trypanothione reduction by an alternative pathway involving thioredoxin-like protein tryparedoxin. Overexpression of TcGPXI in transfected parasites confers increased resistance to exogenous hydroperoxides; Trypanosoma cruzi [Wilkinson 2002b]
- the enzyme is uniquely involved in the detoxification of oxidative damage to membrane lipids. It plays a role in vivo in the mechanism of apoptosis induced by oxidative stress that most likely occurs through oxidative damage to mitochondrial phospholipids such as cardiolipin; Homo sapiens [Ran 2004]
- the enzyme may be important in removing host derived fatty acid hydroperoxides which, as well as being potentially damaging to the parasite themselves, form an important part of plant defence signalling pathways; Globodera rostochiensis [Jones 2004]
- the enzyme plays a critical role in antioxidant defense system by catalyzing detoxification of H2O2 and organic hydroperoxides. Significant down-regulation of immunodetectable glutathione peroxidase proteins in remnant kidney in chronic renal failure, glutathione peroxidase activity is not significantly affected; Rattus norvegicus [Sindhu 2005]
- the protein is likely to have a role in metabolism of active oxygen species derived from internal metabolism; Globodera rostochiensis [Jones 2004]
- upregulation of GPx-1 gene expression in prostate cancer cells bei genistein; Homo sapiens [Suzuki 2002]
- 1-linoleoyl lysophosphatidylcholine hydroperoxide + GSH -> ?; Rattus norvegicus, Bos taurus [Marinho 1997]
- 5-hydroperoxyeicosatetraenoic acid + 2 GSH -> 5-hydroxyeicosatetraenoic acid + GSSG + H2O; Oryctolagus cuniculus, Homo sapiens [Chiba 1999, Rey 1994]
- cumene hydroperoxide + GSH -> ?; Homo sapiens, Rattus norvegicus, Schistosoma mansoni, Aloe vera, Lateolabrax japonicus, Gallus gallus [Chu 1993, Hiratsuka 1997, Rogers 2002, Mei 1996, Sabeh 1994, Nagai 2002, Miyazaki 1996, Singh 1994]
- glutathione + H2O2 -> glutathione disulfide + H2O; Hordeum vulgare, Gobio gobio, Ruditapes philippinarum, Procambarus clarkii, Palaemon carinicauda, Diplodus cervinus, Rattus norvegicus [Liu 2011, Doyen 2012, Zhang 2011, Xia 2013, Duan 2013, Branco 2012, Nogales 2013]
- glutathione + ROOH -> glutathione disulfide + ROH + H2O; Mammalia, Ovis aries, Oncorhynchus mykiss, Rattus norvegicus, Bos taurus, Homo sapiens, Brugia pahangi, Cyberlindnera mrakii, Trypanosoma cruzi, Pisum sativum, Oryctolagus cuniculus [Tappel 1984, Ganther 1984, Bell 1982, Yoshida 1982, Yoshimura 1980, Ladenstein 1979, Nakamura 1974, Splittgerber 1979, Awasthi 1979, Stults 1977, Gunzler 1984, Epp 1983, Flohe 1971a, Flohe 1972, Tang 1995, Inoue 1995, Asahi 1995, Tan 1999, Chu 1993, Wilkinson 2002a, Edwards 1996, Hiratsuka 1997, Marinho 1997, Chiba 1999, Rogers 2002]
- glutathione + ROOH -> glutathione disulfide + ROH + H2O; further papers [Garberg 1999, Rey 1994, Singh 1994, Westphal 2009]
- glutathione + ROOH -> glutathione disulfide + ROH + H2O (ROOH can be: aliphatic or aromatic peroxide or H2O2); Mammalia [Mannervik 1985]
- glutathione + ROOH -> glutathione disulfide + ROH + H2O (broad specificity for hydroperoxides); Mammalia, Chondrichthyes, aves, Testudines [Flohe 1982, Flohe 1989]
- glutathione + ROOH -> glutathione disulfide + ROH + H2O (cholesterol 7beta-hydroperoxide); Bos taurus [Wendel 1981]
- glutathione + ROOH -> glutathione disulfide + ROH + H2O (cumene hydroperoxide); Homo sapiens, Mesocricetus auratus, Mammalia, Bos taurus, Rattus norvegicus [Charmagnol 1983, Chaudiere 1983, Wendel 1981, Chiu 1976]
- glutathione + ROOH -> glutathione disulfide + ROH + H2O (diisopropyl hydroperoxide); Mesocricetus auratus [Chaudiere 1983]
- glutathione + ROOH -> glutathione disulfide + ROH + H2O (dithiothreitol has 10% of glutathione activity); Rattus norvegicus [Chiu 1976]
- glutathione + ROOH -> glutathione disulfide + ROH + H2O (ethyl hydroperoxide); Mesocricetus auratus, Mammalia, Bos taurus [Chaudiere 1983, Wendel 1981]
- glutathione + ROOH -> glutathione disulfide + ROH + H2O (gamma-glutamyl-L-cysteine-methylester has 26% of glutathione activity); Bos taurus [Flohe 1971b]
- glutathione + ROOH -> glutathione disulfide + ROH + H2O (highly specific for glutathione); Mammalia, Bos taurus, Rattus norvegicus [Wendel 1981, Zakowski 1978, Chiu 1976]
- glutathione + ROOH -> glutathione disulfide + ROH + H2O (hydroperoxyarachidonate); Mammalia [Flohe 1985]
- glutathione + ROOH -> glutathione disulfide + ROH + H2O (lauryl hydroperoxide); Rattus norvegicus [Chiu 1976]
- glutathione + ROOH -> glutathione disulfide + ROH + H2O (linoleic acid hydroperoxide); Mesocricetus auratus, Mammalia, Bos taurus [Chaudiere 1983, Wendel 1981]
- glutathione + ROOH -> glutathione disulfide + ROH + H2O (menthane hydroperoxide); Mesocricetus auratus [Chaudiere 1983]
- glutathione + ROOH -> glutathione disulfide + ROH + H2O (peroxidized DNA); Mammalia, Bos taurus [Wendel 1981]
- glutathione + ROOH -> glutathione disulfide + ROH + H2O (pregnenolone 17alpha-hydroperoxide); Bos taurus [Wendel 1981]
- glutathione + ROOH -> glutathione disulfide + ROH + H2O (reduction of hydroperoxides increases with hydrophobicity of substrates); Mesocricetus auratus [Chaudiere 1983]
- glutathione + ROOH -> glutathione disulfide + ROH + H2O (specificity for donor-substrate: free amino group near the SH group inhibits the reaction, free alpha-carboxylic group of glutamic acid residue in glutathione analogs increases reaction rate); Bos taurus [Flohe 1971b]
- glutathione + ROOH -> glutathione disulfide + ROH + H2O (tert-butylhydroperoxide); Homo sapiens, Mesocricetus auratus [Charmagnol 1983, Chaudiere 1983]
- glutathione + ROOH -> glutathione disulfide + ROH + H2O (thymine hydroperoxide); Mammalia, Bos taurus [Wendel 1981]
- H2O2 + GSH -> H2O + GSSG; Homo sapiens, Rattus norvegicus, Bos taurus, Schistosoma mansoni, Lateolabrax japonicus, Gallus gallus [Chu 1993, Hiratsuka 1997, Marinho 1997, Rogers 2002, Mei 1996, Nagai 2002, Miyazaki 1996, Singh 1994, Dimastrogiovanni 2009]
- H2O2 + GSH -> H2O + GSSG (the enzyme protects cells against oxidative damage); Rattus norvegicus [Ren 2002]
- linolenic acid hydroperoxide + GSH -> ?; Brugia pahangi, Homo sapiens, Trypanosoma cruzi, Rattus norvegicus [Tang 1995, Chu 1993, Wilkinson 2002a, Hiratsuka 1997]
- tert-butyl hydroperoxide + 2 GSH -> tert-butyl alcohol + GSSG + H2O; Homo sapiens, Lateolabrax japonicus, Gallus gallus, Rattus norvegicus, Schistosoma mansoni [Chu 1993, Nagai 2002, Miyazaki 1996, Singh 1994, Dimastrogiovanni 2009]

References:
[Flohe 1985] Flohe, L. The glutathione peroxidase reaction: molecular basis of the antioxidant function of selenium in mammals (1985), Curr. Top. Cell. Regul., 27, 473-478.
[Mannervik 1985] Mannervik, B. Glutathione peroxidase (1985), Methods Enzymol., 113, 490-495.
[Tappel 1984] Tappel, A.L. Selenium-glutathione peroxidase: properties and synthesis (1984), Curr. Top. Cell. Regul., 24, 87-96.
[Ganther 1984] Ganther, H.E.; Kraus, R.J. Oxidation states of glutathione peroxidase (1984), Methods Enzymol., 107, 593-602.
[Charmagnol 1983] Charmagnol, F.; Sinet, P.M.; Jerome, H. Selenium-dependent and non-selenium-dependent glutathione peroxidases in human tissue extracts (1983), Biochim. Biophys. Acta, 759, 49-57.
[Chaudiere 1983] Chaudiere, J.; Tappel, A.L. Purification and characterization of selenium-glutathione peroxidase from hamster liver (1983), Arch. Biochem. Biophys., 226, 448-457.
[Bell 1982] Bell, J.G.; Cowey, C.B. Comparative studies on glutathionenperoxidase from the liver of rainbow trout (Salmo gairdnerii) (1982), Biochem. Soc. Trans., 10, 451.
[Yoshida 1982] Yoshida, M.; Iwami, K.; Yasumoto, K. Purification and immunochemical analysis of rat liver glutathione peroxidase (1982), Agric. Biol. Chem., 46, 41-46.
[Wendel 1981] Wendel, A. Glutathione peroxidase (1981), Methods Enzymol., 77, 325-333.
[Yoshimura 1980] Yoshimura, S.; Komatsu, N.; Watanabe, K. Purification and immunohistochemical localization of rat liver glutathione peroxidase (1980), Biochim. Biophys. Acta, 621, 130-137.
[Ladenstein 1979] Ladenstein, R.; Epp, O.; Bartels, K.; Jones, A.; Huber, R. Structure analysis and molecular model of the selenoenzyme glutathione peroxidase at 2.8 A resolution (1979), J. Mol. Biol., 134, 199-218.
[Nakamura 1974] Nakamura, W.; Hosoda, S.; Hayashi, K. Purification and properties of rat liver glutathione peroxidase (1974), Biochim. Biophys. Acta, 358, 251-261.
[Splittgerber 1979] Splittgerber, A.G.; Tappel, A.L. Steady state and pre-steady state kinetic properties of rat liver selenium-glutathione peroxidase (1979), J. Biol. Chem., 254, 9807-9813.
[Awasthi 1979] Awasthi, Y.C.; Dao, D.D.; Lal, A.K.; Srivastava, S.K. Purification and properties of glutathione peroxidase from human placenta (1979), Biochem. J., 177, 471-476.
[Zakowski 1978] Zakowski, J.J.; Tappel, A.L. Purification and properties of rat liver mitochondrial glutathione peroxidase (1978), Biochim. Biophys. Acta, 526, 65-76.
[Stults 1977] Stults, F.H.; Forstrom, J.W.; Chiu, D.T.Y.; Tappel, A.L. Rat liver glutathione peroxidase: purification and study of multiple forms (1977), Arch. Biochem. Biophys., 183, 490-497.
[Chiu 1976] Chiu, D.T.Y.; Stults, F.H.; Tappel, A.L Purification and properties of rat lung soluble glutathione peroxidase (1976), Biochim. Biophys. Acta, 445, 558-566.
[Gunzler 1984] Gunzler, W.A.; Steffens, G.J.; Grossmann, A.; Kim, S.M.A.; อtting, F.; Wendel, A.; Flohe, L. The amino-acid sequence of bovine glutathione peroxidase (1984), Hoppe-Seyler's Z. Physiol. Chem., 365, 195-212.
[Epp 1983] Epp, O.; Ladenstein, R.; Wendel, A. The refined structure of the selenoenzyme glutathione peroxidase at 0.2-nm resolution (1983), Eur. J. Biochem., 133, 51-69.
[Flohe 1971a] Flohe, L.; Eisele, B.; Wendel, A. Glutathione peroxidase. I. Isolation and determinations of molecular weight (1971), Hoppe-Seyler's Z. Physiol. Chem., 352, 151-158.
[Flohe 1971b] Flohe, L.; Gunzler, W.; Jung, G.; Schaich, E.; Schneider, F. Glutathione peroxidase. II. Substrate specificity and inhibitory effects of substrate analogues (1971), Hoppe-Seyler's Z. Physiol. Chem., 352, 159-169.
[Flohe 1982] Flohe, L. Glutathione peroxidase brought into focus (1982), Free Radic. Biol. Med., 5, 223-254.
[Flohe 1972] Flohe, L.; Loschen, G.; Gunzler, W.A.; Eichele, E. Glutathione peroxidase. V. The kinetic mechanism (1972), Hoppe-Seyler's Z. Physiol. Chem., 353, 987-999.
[Flohe 1989] Flohe, L. The selenoprotein glutathione peroxidase (1989), Coenzymes and cofactors, Glutathione, Chem. Biochem. Med. Aspects Pt. A (Dolphin D, Poulson R, Avromonic O, eds. ) John Wiley & Sons, New York, , 643-731.
[Tang 1995] Tang, L.; Gounaris, K.; Griffiths, C.; Selkirk, M.E. Heterologous expression and enzymic properties of a selenium-independent glutathione peroxidase from the parasitic nematode Brugia pahangi (1995), J. Biol. Chem., 270, 18313-18318.
[Inoue 1995] Inoue, Y.; Tran, L.T.; Kamakura, M.; Izawa, S.; Miki, T.; Tsujimoto, Y.; Kimura, A. Oxidative stress response in yeast: glutathione peroxidase of Hansenula mrakii is bound to the membrane of both mitochondria and cytoplasm (1995), Biochim. Biophys. Acta, 1245, 325-330.
[Asahi 1995] Asahi, M.; Fujii, J.; Suzuki, K.; Seo, H.G.; Kuzuya, T.; Hori, M.; Tada, M.; Fujii, S.; Taniguchi, N. Inactivation of glutathione peroxidase by nitric oxide. Implication for cytotoxicity (1995), J. Biol. Chem., 270, 21035-21039.
[Tan 1999] Tan, M.; Li, S.; Swaroop, M.; Guan, K.; Oberley, L.W.; Sun, Y. Transcriptional activation of the human glutathione peroxidase promoter by p53 (1999), J. Biol. Chem., 274, 12061-12066.
[Chu 1993] Chu, F.F.; Doroshow, J.H.; Esworthy, R.S. Expression, characterization, and tissue distribution of a new cellular selenium-dependent glutathione peroxidase, GSHPx-GI (1993), J. Biol. Chem., 268, 2571-2576.
[Wilkinson 2002a] Wilkinson, S.R.; Taylor, M.C.; Touitha, S.; Mauricio, I.L.; Meyer, D.J.; Kelly, J.M. TcGPXII, a glutathione-dependent Trypanosoma cruzi peroxidase with substrate specificity restricted to fatty acid and phospholipid hydroperoxides, is localized to the endoplasmic reticulum (2002), Biochem. J., 364, 787-794.
[Edwards 1996] Edwards, R. Characterization of glutathione transferases and glutathione peroxidases in pea (Pisum sativum) (1996), Physiol. Plant., 98, 594-604.
[Hiratsuka 1997] Hiratsuka, A.; Yamane, H.; Yamazaki, S.; Ozawa, N.; Watabe, T. Subunit Ya-specific glutathione peroxidase activity toward cholesterol 7-hydroperoxides of glutathione S-transferases in cytosols from rat liver and skin (1997), J. Biol. Chem., 272, 4763-4769.
[Marinho 1997] Marinho, H.S.; Antunes, F.; Pinto, R.E. Role of glutathione peroxidase and phospholipid hydroperoxide glutathione peroxidase in the reduction of lysophospholipid hydroperoxides (1997), Free Radic. Biol. Med., 22, 871-883.
[Chiba 1999] Chiba, N.; Imai, H.; Narashima, K.; Arai, M.; Oshima, G.I.; Kunimoto, M.; Nakagawa, Y. Cellular glutathione peroxidase as a predominant scavenger of hydroperoxyeicosatetraenoic acids in rabbit alveolar macrophages (1999), Biol. Pharm. Bull., 22, 1047-1051.
[Rogers 2002] Rogers, L.K.; Gupta, S.; Welty, S.E.; Hansen, T.N.; Smith, C.V. Nuclear and nucleolar glutathione reductase, peroxidase, and transferase activities in livers of male and female Fischer-344 Rats (2002), Toxicol. Sci., 69, 279-285.
[Mei 1996] Mei, H.; Thakur, A.; Schwartz, J.; Lo Verde, P.T. Expression and characterization of glutathione peroxidase activity in the human blood fluke Schistosoma mansoni (1996), Infect. Immun., 64, 4299-4306.
[Sabeh 1994] Sabeh, F.; Wright, T.; Norton, S.J. Purification and characterization of a glutathione peroxidase from the Aloe vera plant (1994), Enzyme Protein, 47, 92-98.
[Garberg 1999] Garberg, P.; Engman, L.; Tolmachev, V.; Lundqvist, H.; Gerdes, R.G.; Cotgreave, I.A. Binding of tellurium to hepatocellular selenoproteins during incubation with inorganic tellurite: consequences for the activity of selenium-dependent glutathione peroxidase (1999), Int. J. Biochem. Cell Biol., 31, 291-301.
[Nagai 2002] Nagai, T.; Yukimoto, T.; Suzuki, N. Glutathione peroxidase from the liver of Japanese sea bass Lateolabrax japonicus (2002), Z. Naturforsch. C, 57, 172-176.
[Rey 1994] Rey, C.; Vericel, E.; Nemoz, G.; Chen, W.; Chapuy, P.; Lagarde, M. Purification and characterization of glutathione peroxidase from human blood platelets. Age-related changes in the enzyme (1994), Biochim. Biophys. Acta, 1226, 219-224.
[Miyazaki 1996] Miyazaki, S.; Motoi, Y. Purification and characterisation of chicken liver monomeric glutathione peroxidase (1996), Br. Poult. Sci., 37, 651-660.
[Singh 1994] Singh, A.K.; Dhaunsi, G.S.; Gupta, M.P.; Orak, J.K.; Asayama, K.; Singh, I. Demonstration of glutathione peroxidase in rat liver peroxisomes and its intraorganellar distribution (1994), Arch. Biochem. Biophys., 315, 331-338.
[Januel 2003] Januel, C.; Fay, L.B.; Ruggiero, D.; Lagarde, M.; Vericel, E. Covalent coupling of reduced glutathione with ribose: loss of cosubstrate ability to glutathione peroxidase (2003), Biochim. Biophys. Acta, 1620, 125-132.
[Sindhu 2005] Sindhu, R.K.; Ehdaie, A.; Farmand, F.; Dhaliwal, K.K.; Nguyen, T.; Zhan, C.D.; Roberts, C.K.; Vaziri, N.D. Expression of catalase and glutathione peroxidase in renal insufficiency (2005), Biochim. Biophys. Acta, 1743, 86-92.
[Ren 2002] Ren, X.; Jemth, P.; Board, P.G.; Luo, G.; Mannervik, B.; Liu, J.; Zhang, K.; Shen, J. A semisynthetic glutathione peroxidase with high catalytic efficiency. Selenoglutathione transferase (2002), Chem. Biol., 9, 789-794.
[Antunes 2002] Antunes, F.; Han, D.; Cadenas, E. Relative contributions of heart mitochondria glutathione peroxidase and catalase to H(2)O(2) detoxification in in vivo conditions (2002), Free Radic. Biol. Med., 33, 1260-1267.
[Park 2003] Park, Y.S.; Koh, Y.H.; Takahashi, M.; Miyamoto, Y.; Suzuki, K.; Dohmae, N.; Takio, K.; Honke, K.; Taniguchi, N. Identification of the binding site of methylglyoxal on glutathione peroxidase: methylglyoxal inhibits glutathione peroxidase activity via binding to glutathione binding sites Arg 184 and 185 (2003), Free Radic. Res., 37, 205-211.
[Jones 2004] Jones, J.T.; Reavy, B.; Smant, G.; Prior, A.E. Glutathione peroxidases of the potato cyst nematode Globodera rostochiensis (2004), Gene, 324, 47-54.
[Suzuki 2002] Suzuki, K.; Koike, H.; Matsui, H.; Ono, Y.; Hasumi, M.; Nakazato, H.; Okugi, H.; Sekine, Y.; Oki, K.; Ito, K.; Yamamoto, T.; Fukabori, Y.; Kurokawa, K.; Yamanaka, H. Genistein, a soy isoflavone, induces glutathione peroxidase in the human prostate cancer cell lines LNCaP and PC-3 (2002), Int. J. Cancer, 99, 846-852.
[Wilkinson 2002b] Wilkinson, S.R.; Meyer, D.J.; Taylor, M.C.; Bromley, E.V.; Miles, M.A.; Kelly, J.M. The Trypanosoma cruzi enzyme TcGPXI is a glycosomal peroxidase and can be linked to trypanothione reduction by glutathione or tryparedoxin (2002), J. Biol. Chem., 277, 17062-17071.
[Ran 2004] Ran, Q.; Liang, H.; Gu, M.; Qi, W.; Walter, C.A.; Roberts, L.J.2nd.; Herman, B.; Richardson, A.; Van Remmen, H. Transgenic mice overexpressing glutathione peroxidase 4 are protected against oxidative stress-induced apoptosis (2004), J. Biol. Chem., 279, 55137-55146.
[Zhang 2005] Zhang, Y.; Handy, D.E.; Loscalzo, J. Adenosine-dependent induction of glutathione peroxidase 1 in human primary endothelial cells and protection against oxidative stress (2005), Circ. Res., 96, 831-837.
[Doyen 2006] Doyen, P.; Vasseur, P.; Rodius, F. Identification, sequencing and expression of selenium-dependent glutathione peroxidase transcript in the freshwater bivalve Unio tumidus exposed to Aroclor 1254 (2006), Comp. Biochem. Physiol. C, 144, 122-129.
[McLean 2005] McLean, C.W.; Mirochnitchenko, O.; Claus, C.P.; Noble-Haeusslein, L.J.; Ferriero, D.M. Overexpression of glutathione peroxidase protects immature murine neurons from oxidative stress (2005), Dev. Neurosci., 27, 169-175.
[Lei 2005] Lei, X.G.; Cheng, W.H. New roles for an old selenoenzyme: evidence from glutathione peroxidase-1 null and overexpressing mice (2005), J. Nutr., 135, 2295-2298.
[Esworthy 2005] Esworthy, R.S.; Yang, L.; Frankel, P.H.; Chu, F.F. Epithelium-specific glutathione peroxidase, Gpx2, is involved in the prevention of intestinal inflammation in selenium-deficient mice (2005), J. Nutr., 135, 740-745.
[Miao 2006] Miao, Y.; Lv, D.; Wang, P.; Wang, X.C.; Chen, J.; Miao, C.; Song, C.P. An Arabidopsis glutathione peroxidase functions as both a redox transducer and a scavenger in abscisic acid and drought stress responses (2006), Plant Cell, 18, 2749-2766.
[Ballihaut 2007] Ballihaut, G.; Mounicou, S.; Lobinski, R. Multitechnique mass-spectrometric approach for the detection of bovine glutathione peroxidase selenoprotein: focus on the selenopeptide (2007), Anal. Bioanal. Chem., 388, 585-591.
[Toppo 2008] Toppo, S.; Vanin, S.; Bosello, V.; Tosatto, S.C. Evolutionary and structural insights into the multifaceted glutathione peroxidase (Gpx) superfamily (2008), Antioxid. Redox Signal., 10, 1501-1514.
[Tosatto 2008] Tosatto, S.C.; Bosello, V.; Fogolari, F.; Mauri, P.; Roveri, A.; Toppo, S.; Flohe, L.; Ursini, F.; Maiorino, M. The catalytic site of glutathione peroxidases (2008), Antioxid. Redox Signal., 10, 1515-1526.
[Savaskan 2007a] Savaskan, N.E.; Ufer, C.; Kuehn, H.; Borchert, A. Molecular biology of glutathione peroxidase 4: from genomic structure to developmental expression and neural function (2007), Biol. Chem., 388, 1007-1017.
[Schmutzler 2007] Schmutzler, C.; Mentrup, B.; Schomburg, L.; Hoang-Vu, C.; Herzog, V.; Koehrle, J. Selenoproteins of the thyroid gland: expression, localization and possible function of glutathione peroxidase 3 (2007), Biol. Chem., 388, 1053-1059.
[Bartel 2007] Bartel, J.; Bartz, T.; Wolf, C.; Charkiewicz, E.; Kuhbacher, M.; Pohl, T.; Kyriakopoulos, A. Activity of the glutathione peroxidase-2. Differences in the selenium-dependent expression between colon and small intestine (2007), Cancer Genomics Proteomics, 4, 369-372.
[Yu 2007] Yu, Y.P.; Yu, G.; Tseng, G.; Cieply, K.; Nelson, J.; Defrances, M.; Zarnegar, R.; Michalopoulos, G.; Luo, J.H. Glutathione peroxidase 3, deleted or methylated in prostate cancer, suppresses prostate cancer growth and metastasis (2007), Cancer Res., 67, 8043-8050.
[Zheng 2008] Zheng, K.; Board, P.G.; Fei, X.; Sun, Y.; Lv, S.; Yan, G.; Liu, J.; Shen, J.; Luo, G. A novel selenium-containing glutathione transferase zeta1-1, the activity of which surpasses the level of some native glutathione peroxidases (2008), Int. J. Biochem. Cell Biol., 40, 2090-2097.
[Bae 2009] Bae, Y.; Cai, G.; Kim, S.; Zo, Y.; Kong, Y. Modular evolution of glutathione peroxidase genes in association with different biochemical properties of their encoded proteins in invertebrate animals (2009), BMC Evol. Biol., 9, 72.
[Banning 2008] Banning, A.; Kipp, A.; Schmitmeier, S.; Loewinger, M.; Florian, S.; Krehl, S.; Thalmann, S.; Thierbach, R.; Steinberg, P.; Brigelius-Flohe, R. Glutathione peroxidase 2 inhibits cyclooxygenase-2-mediated migration and invasion of HT-29 adenocarcinoma cells but supports their growth as tumors in nude mice (2008), Cancer Res., 68, 9746-9753.
[Wu 2010] Wu, L.T.; Chu, K.H. Characterization of an ovary-specific glutathione peroxidase from the shrimp Metapenaeus ensis and its role in crustacean reproduction (2010), Comp. Biochem. Physiol. B, 155, 26-33.
[Dimastrogiovanni 2009] Dimastrogiovanni, D.; Anselmi, M.; Miele, A.E.; Boumis, G.; Petersson, L.; Angelucci, F.; Nola, A.D.; Brunori, M.; Bellelli, A. Combining crystallography and molecular dynamics: The case of Schistosoma mansoni phospholipid glutathione peroxidase (2009), Proteins, 78, 259-270.
[Westphal 2009] Westphal, K.; Stangl, V.; Faehling, M.; Dreger, H.; Weller, A.; Baumann, G.; Stangl, K.; Meiners, S. Human-specific induction of glutathione peroxidase-3 by proteasome inhibition in cardiovascular cells (2009), Free Radic. Biol. Med., 47, 1652-1660.
[Liu 2011] Liu, K.; Zhao, Y.; Chen, F.; Gu, Z.; Bu, G. Enhanced glutathione peroxidases (GPx) activity in young barley seedlings enriched with selenium (2011), Afr. J. Biotechnol., 10, 11483-11487.
[Wang 2012] Wang, L.; Harris, S.M.; Espinoza, H.M.; McClain, V.; Gallagher, E.P. Characterization of phospholipid hydroperoxide glutathione metabolizing peroxidase (gpx4) isoforms in Coho salmon olfactory and liver tissues and their modulation by cadmium (2012), Aquat. Toxicol., 114-115, 134-141.
[Bain 2012] Bain, P.A.; Schuller, K.A. A glutathione peroxidase 4 (GPx4) homologue from southern bluefin tuna is a secreted protein: first report of a secreted GPx4 isoform in vertebrates (2012), Comp. Biochem. Physiol. B, 161, 392-397.
[Doyen 2012] Doyen, P.; Rodius, F.; Lhoste, L.; Hoffmann, L.; Cauchie, H.M. Identification and mRNA expression of pi-class glutathione S-transferase and selenium-dependent glutathione peroxidase in the gudgeon Gobio gobio exposed to PCB 77 (2012), Comp. Biochem. Physiol. C, 155, 300-306.
[Zhang 2011] Zhang, L.; Liu, X.; Chen, L.; You, L.; Pei, D.; Cong, M.; Zhao, J.; Li, C.; Liu, D.; Yu, J.; Wu, H. Transcriptional regulation of selenium-dependent glutathione peroxidase from Venerupis philippinarum in response to pathogen and contaminants challenge (2011), Fish Shellfish Immunol., 31, 831-837.
[Xia 2013] Xia, X.F.; Zheng, J.J.; Shao, G.M.; Wang, J.L.; Liu, X.S.; Wang, Y.F. Cloning and functional analysis of glutathione peroxidase gene in red swamp crayfish Procambarus clarkii (2013), Fish Shellfish Immunol., 34, 1587-1595.
[Duan 2013] Duan, Y.; Liu, P.; Li, J.; Li, J.; Chen, P. Expression profiles of selenium dependent glutathione peroxidase and glutathione S-transferase from Exopalaemon carinicauda in response to Vibrio anguillarum and WSSV challenge (2013), Fish Shellfish Immunol., 35, 661-670.
[Maseko 2014] Maseko, T.; Howell, K.; Dunshea, F.; Ng, K. Selenium-enriched Agaricus bisporus increases expression and activity of glutathione peroxidase-1 and expression of glutathione peroxidase-2 in rat colon (2014), Food Chem., 146, 327-333.
[Branco 2012] Branco, V.; Canario, J.; Lu, J.; Holmgren, A.; Carvalho, C. Mercury and selenium interaction in vivo: effects on thioredoxin reductase and glutathione peroxidase (2012), Free Radic. Biol. Med., 52, 781-793.
[Passaia 2013] Passaia, G.; Spagnolo Fonini, L.; Caverzan, A.; Jardim-Messeder, D.; Christoff, A.P.; Gaeta, M.L.; de Araujo Mariath, J.E.; Margis, R.; Margis-Pinheiro, M. The mitochondrial glutathione peroxidase GPX3 is essential for H2O2 homeostasis and root and shoot development in rice (2013), Plant Sci., 208, 93-101.
[Nogales 2013] Nogales, F.; Ojeda, M.L.; Fenutria, M.; Murillo, M.L.; Carreras, O. Role of selenium and glutathione peroxidase on development, growth, and oxidative balance in rat offspring (2013), Reproduction, 146, 659-667.
[Wang 2017a] Wang, Y.; Han, H.; Cui, B.; Hou, Y.; Wang, Y.; Wang, Q. A glutathione peroxidase from Antarctic psychrotrophic bacterium Pseudoalteromonas sp. ANT506 cloning and heterologous expression of the gene and characterization of recombinant enzyme (2017), Bioengineered, 5, 1-8 .
[Guan 2017] Guan, T.; Song, J.; Wang, Y.; Guo, L.; Yuan, L.; Zhao, Y.; Gao, Y.; Lin, L.; Wang, Y.; Wei, J. Expression and characterization of recombinant bifunctional enzymes with glutathione peroxidase and superoxide dismutase activities (2017), Free Radic. Biol. Med., 110, 188-195 .
[Guo 2015] Guo, X.; Song, J.; Guan, T.; Wang, S.; Wang, Y.; Meng, Y.; Guo, J.; Li, T.; Ma, C.; Wei, J. Characterization of recombinant human gastrointestinal glutathione peroxidase mutant produced in Escherichia coli (2015), Free Radic. Res., 49, 228-235 .
[Guo 2014] Guo, X.; Yu, Y.; Liu, X.; Zhang, Y.; Guan, T.; Xie, G.; Wei, J. Heterologous expression and characterization of human cellular glutathione peroxidase mutants (2014), IUBMB Life, 66, 212-219 .
[Kang 2014] Kang, J.M.; Ju, H.L.; Sohn, W.M.; Na, B.K. Characterization of biochemical properties of a selenium-independent glutathione peroxidase of Cryptosporidium parvum (2014), Parasitology, 141, 570-578 .
[Song 2014] Song, J.; Yu, Y.; Xing, R.; Guo, X.; Liu, D.; Wei, J.; Song, H. Unglycosylated recombinant human glutathione peroxidase 3 mutant from Escherichia coli is active as a monomer (2014), Sci. Rep., 4, 6698 .
[Ferro 2020] Ferro, D.; Bakiu, R.; Pucciarelli, S.; Miceli, C.; Vallesi, A.; Irato, P.; Santovito, G. Molecular characterization, protein-protein interaction network, and evolution of four glutathione peroxidases from Tetrahymena thermophila (2020), Antioxidants (Basel), 9, 1-15 .
[Lee 2019] Lee, W.; Chen, Y.; Chu, Y.; Chien, D. Comparison of glutathione peroxidase-3 protein expression and enzyme bioactivity in normal subjects and patients with sepsis (2019), Clin. Chim. Acta, 489, 177-182 .
[Cheng 2020] Cheng, C.; Ma, H.; Deng, Y.; Feng, J.; Chen, X.; Guo, Z. Glutathione peroxidase 3 in the mud crab Scylla paramamosain Characterization and regulation under nitrite stress (2020), Comp. Biochem. Physiol. C Toxicol. Pharmacol., 229, 108673 .
[Yun 2019] Yun, J.; Zhao, Z.; Yan, X.; Vatamaniuk, M.; Lei, X. Glutathione peroxidase-1 inhibits transcription of regenerating islet-derived protein-2 in pancreatic islets (2019), Free Radic. Biol. Med., 134, 385-393 .
[Guerriero 2019] Guerriero, G.; Parisi, C.; Abdel-Gawad, F.; Hentati, O.; DErrico, G. Seasonal and pharmaceutical-induced changes in selenoprotein glutathione peroxidase 4 activity in the reproductive dynamics of the soil biosentinel Podarcis sicula (Chordata Reptilia) (2019), Mol. Reprod. Dev., 86, 1378-1387 .